Pathway: S-adenosylmethioninamine biosynthesis
Organism: Escherichia coli (strain SMS-3-5 / SECEC)

Class: Amine and polyamine biosynthesis

Sub-pathway: S-adenosylmethioninamine from S-adenosyl-L-methionine
Step 1 of 1: S-adenosylmethionine decarboxylase proenzyme, gene speD (EcSMS35_0130), UniProt B1LGS1, EC 4.1.1.50
  S-adenosyl-L-methionine + H(+) = S-adenosyl 3-(methylsulfanyl)propylamine + CO2 [RHEA:15981]
  Cofactors: pyruvate
  Evidence for the pathway: by sequence model
